# 3-methyl-2-oxobutanoate:[dihydrolipoyllysine-residue (2-methylpropanoyl)transferase] lipoyllysine 2-oxidoreductase (decarboxylating, acceptor-2-methylpropanoylating)
KEGG reaction R01701

[Equation]
3-Methyl-2-oxobutanoic acid + Enzyme N6-(lipoyl)lysine <=> [Dihydrolipoyllysine-residue (2-methylpropanoyl)transferase] S-(2-methylpropanoyl)dihydrolipoyllysine + CO2

[Compounds]
  CO2 (C00011, CO2)
  3-Methyl-2-oxobutanoic acid (C00141, C5H8O3)
  Enzyme N6-(lipoyl)lysine (C15972, C8H14NOS2R)
  [Dihydrolipoyllysine-residue (2-methylpropanoyl)transferase] S-(2-methylpropanoyl)dihydrolipoyllysine (C15977, C12H22NO2S2R)

[Substrate-product pairs]
  Enzyme N6-(lipoyl)lysine / [Dihydrolipoyllysine-residue (2-methylpropanoyl)transferase] S-(2-methylpropanoyl)dihydrolipoyllysine (RC00627)
  3-Methyl-2-oxobutanoic acid / [Dihydrolipoyllysine-residue (2-methylpropanoyl)transferase] S-(2-methylpropanoyl)dihydrolipoyllysine (RC02856)

[Pathways]
  Metabolic pathways (map01100)

[Enzymes]
  3-methyl-2-oxobutanoate dehydrogenase (2-methylpropanoyl-transferring) (EC 1.2.4.4)

[Orthologs]
  2-oxoisovalerate dehydrogenase E1 component subunit alpha (BCKDHA, bkdA1, K00166): human BCKDHA; Arabidopsis AT1G21400, AT5G09300, AT5G34780
  2-oxoisovalerate dehydrogenase E1 component subunit beta (BCKDHB, bkdA2, K00167): human BCKDHB; Arabidopsis BCDH_BETA1, DIN4
  2-oxoisovalerate dehydrogenase E1 component (bkdA, K11381)

[Comment]
  3-methyl-2-oxobutanoate dehydrogenase complexes:3-methyl-2-oxobutanoate dehydrogenase
  a part of multi-step reaction (see R01701+R02662+R07618, possibly identical to R01210)
  subsequently R02662
  TPP-dependent enzyme (see R07599+R07600)

[Cross-references]
  RHEA: 13460
